iS_1188: Lipopolysaccharide Biosynthesis / Recycling
Organism: Shigella flexneri 2a str. 2457T
56 reactions and 43 genes.

1. Core oligosaccharide lipid A transport via ABC system (periplasm)
   ATP [cytosol] + Core oligosaccharide lipid A [cytosol] + H2O [cytosol] → ADP [cytosol] + Core oligosaccharide lipid A [periplasm] + H+ [cytosol] + Phosphate [cytosol]
   Genes: msbA [S0974]
   MetaNetX MNXR96844

2. Lipid A core kinase (periplasm)
   Core oligosaccharide lipid A + Undecaprenyl diphosphate → Core oligosaccharide lipid A diphosphate + Undecaprenyl phosphate  (periplasm)
   Genes: S2390
   MetaNetX MNXR96842

3. Core oligosaccharide lipid A diphosphate transport via ABC system (periplasm to extracellular)
   ATP [cytosol] + Core oligosaccharide lipid A diphosphate [periplasm] + H2O [cytosol] → ADP [cytosol] + Core oligosaccharide lipid A diphosphate [extracellular space] + H+ [cytosol] + Phosphate [cytosol]
   Genes: yhbN [S3458] and yhbG [S3459] and yrbK [S3457] and yjgP [S4489] and yjgQ [S4488]
   MetaNetX MNXR96843

4. Undecaprenyl phosphate transport (cytoplasm to periplasm)
   Undecaprenyl phosphate [periplasm] → Undecaprenyl phosphate [cytosol]
   MetaNetX MNXR105045

5. Undecaprenyl phosphate-L-Ara4FN transferase
   Undecaprenyl phosphate + Uridine 5''-diphospho-{beta}-4-deoxy-4-formamido-L-arabinose → Undecaprenyl phosphate-4-amino-4-formyl-L-arabinose + UDP  (cytosol)
   Genes: S2466
   MetaNetX MNXR105133

6. Undecaprenyl phosphate-L-Ara4FN formylase
   H2O + Undecaprenyl phosphate-4-amino-4-formyl-L-arabinose → Formate + Undecaprenyl phosphate-4-amino-4-deoxy-L-arabinose  (cytosol)
   Genes: S2468
   MetaNetX MNXR105132

7. Transport (cytoplasm to periplasm)
   Undecaprenyl phosphate-4-amino-4-deoxy-L-arabinose [cytosol] → Undecaprenyl phosphate-4-amino-4-deoxy-L-arabinose [periplasm]
   Genes: S2567 and S2471
   MetaNetX MNXR105114

8. 4-amino-4-deoxy-L-arabinotransferase (LPS lipid A modification, periplasmic face of membrane))
   Core oligosaccharide lipid A + Undecaprenyl phosphate-4-amino-4-deoxy-L-arabinose → 4-Amino-4-deoxy-L-arabinose modified core oligosaccharide lipid A + Undecaprenyl phosphate  (periplasm)
   Genes: S2469
   MetaNetX MNXR100954

9. Arabinose modified core oligosaccharide lipid A transport via ABC system (periplasm to extracellular)
   4-Amino-4-deoxy-L-arabinose modified core oligosaccharide lipid A [periplasm] + ATP [cytosol] + H2O [cytosol] → 4-Amino-4-deoxy-L-arabinose modified core oligosaccharide lipid A [extracellular space] + ADP [cytosol] + H+ [cytosol] + Phosphate [cytosol]
   Genes: yhbN [S3458] and yhbG [S3459] and yrbK [S3457] and yjgP [S4489] and yjgQ [S4488]
   MetaNetX MNXR95378

10. Core oligosaccharide lipid A transport via ABC system (periplasm to extracellular)
   ATP [cytosol] + Core oligosaccharide lipid A [periplasm] + H2O [cytosol] → ADP [cytosol] + Core oligosaccharide lipid A [extracellular space] + H+ [cytosol] + Phosphate [cytosol]
   Genes: yhbN [S3458] and yhbG [S3459] and yrbK [S3457] and yjgP [S4489] and yjgQ [S4488]
   MetaNetX MNXR96845

11. Core oligosaccharide lipid A:hexadecanoate transferase (n-C16:0) (extracellular membrane)
   Core oligosaccharide lipid A + H+ + Hexadecanoate (n-C16:0) → H2O + Hepta-acylated core oligosaccharide lipid A (E. coli)  (extracellular space)
   Genes: crcA [S0681]
   MetaNetX MNXR101078

12. Enterobacterial common antigen (x4) core oligosaccharide lipid A transport via ABC system (periplasm to extracellular)
   ATP [cytosol] + (enterobacterial common antigen)x4 core oligosaccharide lipid A [periplasm] + H2O [cytosol] → ADP [cytosol] + (enterobacterial common antigen)x4 core oligosaccharide lipid A [extracellular space] + H+ [cytosol] + Phosphate [cytosol]
   Genes: yhbN [S3458] and yhbG [S3459] and yrbK [S3457] and yjgP [S4489] and yjgQ [S4488]
   MetaNetX MNXR97871

13. Enterobacterial common antigen transferase (flippase, cytoplasm to periplasm)
   Undecaprenyl-diphospho N-acetylglucosamine-N-acetylmannosaminuronate-N-acetamido-4,6-dideoxy-D-galactose [cytosol] → Undecaprenyl-diphospho N-acetylglucosamine-N-acetylmannosaminuronate-N-acetamido-4,6-dideoxy-D-galactose [periplasm]
   Genes: wzxE [S3894]
   MetaNetX MNXR97878

14. Enterobacterial common antigen polymerase (periplasm)
   2 Undecaprenyl-diphospho N-acetylglucosamine-N-acetylmannosaminuronate-N-acetamido-4,6-dideoxy-D-galactose → (enterobacterial common antigen)x2 undecaprenyl-diphosphate + H+ + Undecaprenyl diphosphate  (periplasm)
   Genes: wecF [S3892] and wzzE [S3901]
   MetaNetX MNXR97874

15. Enterobacterial common antigen polymerase (periplasm)
   (enterobacterial common antigen)x2 undecaprenyl-diphosphate + Undecaprenyl-diphospho N-acetylglucosamine-N-acetylmannosaminuronate-N-acetamido-4,6-dideoxy-D-galactose → (enterobacterial common antigen)x3 undecaprenyl-diphosphate + H+ + Undecaprenyl diphosphate  (periplasm)
   Genes: wecF [S3892] and wzzE [S3901]
   MetaNetX MNXR142826

16. Enterobacterial common antigen polymerase (periplasm)
   (enterobacterial common antigen)x3 undecaprenyl-diphosphate + Undecaprenyl-diphospho N-acetylglucosamine-N-acetylmannosaminuronate-N-acetamido-4,6-dideoxy-D-galactose → (enterobacterial common antigen)x4 undecaprenyl-diphosphate + H+ + Undecaprenyl diphosphate  (periplasm)
   Genes: wecF [S3892] and wzzE [S3901]
   MetaNetX MNXR142827

17. KDO(2)-lipid IV A transport via ABC system (periplasm to extracellular)
   ATP [cytosol] + H2O [cytosol] + KDO(2)-lipid IV(A) [periplasm] → ADP [cytosol] + H+ [cytosol] + KDO(2)-lipid IV(A) [extracellular space] + Phosphate [cytosol]
   Genes: yhbN [S3458] and yhbG [S3459] and yrbK [S3457] and yjgP [S4489] and yjgQ [S4488]
   MetaNetX MNXR100900

18. 3-deoxy -D-manno-octulosonic -acid 8-phosphate synthase, EC 2.5.1.55
   D-Arabinose 5-phosphate + H2O + Phosphoenolpyruvate → 3-Deoxy-D-manno-octulosonate 8-phosphate + Phosphate  (cytosol)
   Genes: kdsA [S1302]
   Rhea 14054, 14053; KEGG R03254; MetaNetX MNXR141202

19. 3-deoxy-manno-octulosonate-8-phosphatase, EC 3.1.3.45
   H2O + 3-Deoxy-D-manno-octulosonate 8-phosphate → 3-Deoxy-D-manno-2-octulosonate + Phosphate  (cytosol)
   Genes: yrbI [S3456]
   Rhea 11501, 11503; MetaNetX MNXR141191

20. 3-deoxy-manno-octulosonate cytidylyltransferase, EC 2.7.7.38
   CTP + 3-Deoxy-D-manno-2-octulosonate → CMP-3-deoxy-D-manno-octulosonate + Diphosphate  (cytosol)
   Genes: kdsB [S0978]
   Rhea 23449, 23448; MetaNetX MNXR100932

21. 3-deoxy-D-manno-octulosonic acid transferase, EC 2.4.99.12
   CMP-3-deoxy-D-manno-octulosonate + 2,3,2'3'-Tetrakis(beta-hydroxymyristoyl)-D-glucosaminyl-1,6-beta-D-glucosamine 1,4'-bisphosphate → CMP + H+ + KDO-lipid IV(A)  (cytosol)
   Genes: kdtA [S4096]
   Rhea 28067, 28068; KEGG R04658; MetaNetX MNXR101683

22. 3-deoxy-D-manno-octulosonic acid transferase, EC 2.4.99.13
   CMP-3-deoxy-D-manno-octulosonate + KDO-lipid IV(A) → CMP + H+ + KDO(2)-lipid IV(A)  (cytosol)
   Genes: kdtA [S4096]
   Rhea 28063, 28062; KEGG R05074, R06285; MetaNetX MNXR101684

23. Endotoxin Synthesis (lauroyl transferase), EC 2.3.1.241
   Dodecanoyl-ACP (n-C12:0ACP) + KDO(2)-lipid IV(A) → Acyl carrier protein + KDO(2)-lipid IV(A) with laurate  (cytosol)
   Genes: htrB [S1138]
   MetaNetX MNXR97899

24. UDP-N-acetylglucosamine acyltransferase, EC 2.3.1.129
   (R)-3-Hydroxytetradecanoyl-[acyl-carrier protein] + UDP-N-acetyl-D-glucosamine ⇌ Acyl carrier protein + UDP-3-O-(3-hydroxytetradecanoyl)-N-acetylglucosamine  (cytosol)
   Genes: acpP [S1178] and lpxA [S0174]
   KEGG R04567; MetaNetX MNXR105028

25. UDP-3-O-acetylglucosamine deacetylase, EC 3.5.1.108
   H2O + UDP-3-O-(3-hydroxytetradecanoyl)-N-acetylglucosamine → Acetate + UDP-3-O-(3-hydroxytetradecanoyl)-D-glucosamine  (cytosol)
   Genes: lpxC [S0095]
   Rhea 25212, 25209; KEGG R04587; MetaNetX MNXR105110

26. UDP-3-O-(3-hydroxymyristoyl)glucosamine acyltransferase, EC 2.3.1.191
   (R)-3-Hydroxytetradecanoyl-[acyl-carrier protein] + UDP-3-O-(3-hydroxytetradecanoyl)-D-glucosamine → Acyl carrier protein + H+ + UDP-2,3-bis(3-hydroxytetradecanoyl)glucosamine  (cytosol)
   Genes: lpxD [S0172]
   KEGG R04550; MetaNetX MNXR105007

27. Lipid A disaccaride synthase, EC 2.4.1.182
   2,3-Bis(3-hydroxytetradecanoyl)-beta-D-glucosaminyl 1-phosphate + UDP-2,3-bis(3-hydroxytetradecanoyl)glucosamine → H+ + Lipid A Disaccharide + UDP  (cytosol)
   Genes: lpxB [S0175]
   Rhea 22668, 22669; KEGG R04606; MetaNetX MNXR101119

28. Tetraacyldisaccharide 4'kinase, EC 2.7.1.130
   ATP + Lipid A Disaccharide → ADP + H+ + 2,3,2'3'-Tetrakis(beta-hydroxymyristoyl)-D-glucosaminyl-1,6-beta-D-glucosamine 1,4'-bisphosphate  (cytosol)
   Genes: ycaH [S0975]
   Rhea 20702, 20701; KEGG R04657; MetaNetX MNXR104762

29. UDP-sugar hydrolase, EC 3.6.1.54
   H2O + UDP-2,3-bis(3-hydroxytetradecanoyl)glucosamine → 2 H+ + 2,3-Bis(3-hydroxytetradecanoyl)-beta-D-glucosaminyl 1-phosphate + UMP  (cytosol)
   Genes: ybbF [S0463]
   Rhea 25216, 25215; KEGG R04549; MetaNetX MNXR105170

30. Endotoxin Synthesis (myristoyl transferase), EC 2.3.1.243
   KDO(2)-lipid IV(A) with laurate + Myristoyl-ACP (n-C14:0ACP) → Acyl carrier protein + KDO(2)-lipid (A)  (cytosol)
   Genes: msbB [S1931]
   MetaNetX MNXR97901

31. Heptosyltransferase I (LPS core synthesis), EC 2.4
   ADP-L-glycero-D-manno-heptose + KDO(2)-lipid (A) → ADP + H+ + Heptosyl-kdo2-lipidA  (cytosol)
   Genes: rfaC [S4107]
   Rhea 28404, 28405; MetaNetX MNXR100602

32. Heptosyltransferase II (LPS core synthesis), EC 2
   ADP-L-glycero-D-manno-heptose + Heptosyl-kdo2-lipidA → ADP + H+ + Heptosyl-heptosyl-kdo2-lipidA  (cytosol)
   Genes: rfaF [S4108]
   Rhea 28539, 28540; MetaNetX MNXR100604

33. LPS heptose kinase I (LPS core synthesis)
   ATP + Heptosyl-heptosyl-kdo2-lipidA → ADP + H+ + Phospho-heptosyl-heptosyl-kdo2-lipidA  (cytosol)
   Genes: waaP [S4101]
   MetaNetX MNXR138511

34. Heptosyltransferase III (LPS core synthesis)
   ADP-L-glycero-D-manno-heptose + Phospho-heptosyl-heptosyl-kdo2-lipidA → ADP + H+ + Heptosyl-phospho-heptosyl-heptosyl-kdo2-lipidA  (cytosol)
   Genes: waaQ [S4099]
   MetaNetX MNXR100606

35. Lipid A transport via ABC system (periplasm)
   ATP [cytosol] + H2O [cytosol] + KDO(2)-lipid (A) [cytosol] → ADP [cytosol] + H+ [cytosol] + KDO(2)-lipid (A) [periplasm] + Phosphate [cytosol]
   Genes: msbA [S0974]
   Rhea 35251, 35254; MetaNetX MNXR101082

36. Lipid A transport via ABC system (periplasm to extracellular)
   ATP [cytosol] + H2O [cytosol] + KDO(2)-lipid (A) [periplasm] → ADP [cytosol] + H+ [cytosol] + KDO(2)-lipid (A) [extracellular space] + Phosphate [cytosol]
   Genes: yhbN [S3458] and yhbG [S3459] and yrbK [S3457] and yjgP [S4489] and yjgQ [S4488]
   MetaNetX MNXR101083

37. Lipid A:hexadecanoate transferase (n-C16:0) (extracellular membrane)
   H+ + Hexadecanoate (n-C16:0) + KDO(2)-lipid (A) → H2O + Hepta-acylated KDO(2)-lipid (A)  (extracellular space)
   Genes: crcA [S0681]
   MetaNetX MNXR101079

38. Phosphoethanolamine transferase (c-C16:1)
   KDO(2)-lipid (A) + Phosphatidylethanolamine (dihexadec-9enoyl, n-C16:1) → 1,2-Diacyl-sn-glycerol (dihexadec-9-enoyl, n-C16:1) + Phosphoethanolamine KDO(2)-lipid (A)  (periplasm)
   Genes: yhjW [S4189]
   MetaNetX MNXR102499

39. Phosphoethanolamine lipid A transport via ABC system (periplasm to extracellular)
   ATP [cytosol] + Phosphoethanolamine KDO(2)-lipid (A) [periplasm] + H2O [cytosol] → ADP [cytosol] + Phosphoethanolamine KDO(2)-lipid (A) [extracellular space] + H+ [cytosol] + Phosphate [cytosol]
   Genes: yhbN [S3458] and yhbG [S3459] and yrbK [S3457] and yjgP [S4489] and yjgQ [S4488]
   MetaNetX MNXR97922

40. Phosphoethanolamine transferase (c-C16:1)
   KDO(2)-lipid (A) + Phosphatidylethanolamine (dioctadec-11-enoyl, n-C18:1) → 1,2-Diacyl-sn-glycerol (dioctadec-11-enoyl, n-C18:1) + Phosphoethanolamine KDO(2)-lipid (A)  (periplasm)
   Genes: yhjW [S4189]
   MetaNetX MNXR102500

41. Endotoxin Synthesis (palmitoleoyl ACP)
   Cis-hexadec-9-enoyl-[acyl-carrier protein] (n-C16:1) + KDO(2)-lipid IV(A) → Acyl carrier protein + KDO(2)-lipid IV(A) with palmitoleoyl  (cytosol)
   Genes: ddg [S2582]
   MetaNetX MNXR97903

42. Endotoxin Synthesis (myristoyl transferase)
   KDO(2)-lipid IV(A) with palmitoleoyl + Myristoyl-ACP (n-C14:0ACP) → Acyl carrier protein + Cold adapted KDO(2)-lipid (A)  (cytosol)
   Genes: msbB [S1931]
   MetaNetX MNXR97904

43. Lipid (cold) A transport via ABC system (periplasm)
   ATP [cytosol] + H2O [cytosol] + Cold adapted KDO(2)-lipid (A) [cytosol] → ADP [cytosol] + H+ [cytosol] + Cold adapted KDO(2)-lipid (A) [periplasm] + Phosphate [cytosol]
   Genes: msbA [S0974]
   MetaNetX MNXR101077

44. Cold lipid A transport via ABC system (periplasm to extracellular)
   ATP [cytosol] + H2O [cytosol] + Cold adapted KDO(2)-lipid (A) [periplasm] → ADP [cytosol] + H+ [cytosol] + Cold adapted KDO(2)-lipid (A) [extracellular space] + Phosphate [cytosol]
   Genes: yhbN [S3458] and yhbG [S3459] and yrbK [S3457] and yjgP [S4489] and yjgQ [S4488]
   MetaNetX MNXR96766

45. Glucosyltransferase I (LPS core synthesis)
   Inner core oligosaccharide lipid A (E coli) + UDPglucose → Glucosyl-inner core oligosaccharide lipid A + H+ + UDP  (cytosol)
   Genes: waaG [S4100]
   MetaNetX MNXR143137

46. O16 antigen (x4) core oligosaccharide lipid A transport via ABC system (periplasm to extracellular)
   ATP [cytosol] + H2O [cytosol] + (O16 antigen)x4 core oligosaccharide lipid A [periplasm] → ADP [cytosol] + H+ [cytosol] + (O16 antigen)x4 core oligosaccharide lipid A [extracellular space] + Phosphate [cytosol]
   Genes: yhbN [S3458] and yhbG [S3459] and yrbK [S3457] and yjgP [S4489] and yjgQ [S4488]
   MetaNetX MNXR102075

47. Rhamanosyl-N-acetylglucosamyl-undecaprenyl diphosphate O-acetyltransferase (LPS O16 antigen biosynthesis)
   Acetyl-CoA + Rhamanosyl-N-acetylglucosamyl-undecaprenyl diphosphate → O-acetyl-rhamanosyl-N-acetylglucosamyl-undecaprenyl diphosphate + CoA  (cytosol)
   Genes: wbbJ
   MetaNetX MNXR102081

48. Glucosyltransferase II (LPS O16 antigen biosynthesis)
   Galactofuranosyl-glucosyl-O-acetyl-rhamanosyl-N-acetylglucosamyl-undecaprenyl diphosphate + UDPglucose → H+ + O16 antigen undecaprenyl diphosphate + UDP  (cytosol)
   MetaNetX MNXR143259

49. Sedoheptulose 7-phosphate isomerase, EC 5.3.1.28
   Sedoheptulose 7-phosphate → D-Glycero-D-manno-heptose 7-phosphate  (cytosol)
   Genes: gmhA [S0293]
   KEGG R05645, R09768; MetaNetX MNXR139387

50. D-glycero-D-manno-heptose 7-phosphate kinase
   ATP + D-Glycero-D-manno-heptose 7-phosphate → ADP + D-Glycero-D-manno-heptose 1,7-bisphosphate + H+  (cytosol)
   Genes: S3298
   MetaNetX MNXR143147

51. D-glycero-D-manno-heptose 1,7-bisphosphate phosphatase
   D-Glycero-D-manno-heptose 1,7-bisphosphate + H2O → D-Glycero-D-manno-heptose 1-phosphate + Phosphate  (cytosol)
   Genes: yaeD [S0193]
   MetaNetX MNXR100380

52. D-glycero-D-manno-hepose 1-phosphate adenyltransferase, EC 2.7.7.70
   ATP + D-Glycero-D-manno-heptose 1-phosphate + H+ → ADP-D-glycero-D-manno-heptose + Diphosphate  (cytosol)
   Genes: S3298
   Rhea 27468, 27466; KEGG R05644; MetaNetX MNXR100378

53. ADP-D-glycero-D-manno-heptose epimerase, EC 5.1.3.20
   ADP-D-glycero-D-manno-heptose → ADP-L-glycero-D-manno-heptose  (cytosol)
   Genes: rfaD [S4109]
   Rhea 17579, 17578; KEGG R05176; MetaNetX MNXR95551

54. UDP-glucuronate C-4'' decarboxylase, EC 1.1.1.305
   NAD+ + UDP-D-glucuronate → CO2 + NADH + UDP-4-keto-pyranose  (cytosol)
   Genes: ybfG [S2467]
   Rhea 24703, 24705; KEGG R07658; MetaNetX MNXR105064

55. UDP-4''-ketopentose:UDP-4-amino-4-deoxy-L-arabinose aminotransferase, EC 2.6.1.87
   L-Glutamate + UDP-4-keto-pyranose ⇌ 2-Oxoglutarate + Uridine 5''-diphospho-{beta}-4-deoxy-4-amino-L-arabinose  (cytosol)
   Genes: S2465
   Rhea 24712, 24710; KEGG R07659; MetaNetX MNXR105074

56. UDP-L-Ara4N formyltransferase, EC 2.1.2.13
   10-Formyltetrahydrofolate + Uridine 5''-diphospho-{beta}-4-deoxy-4-amino-L-arabinose → H+ + 5,6,7,8-Tetrahydrofolate + Uridine 5''-diphospho-{beta}-4-deoxy-4-formamido-L-arabinose  (cytosol)
   Genes: ybfG [S2467]
   Rhea 24708, 24706; KEGG R07660; MetaNetX MNXR105113